MNXR135396: R05118

Reaction: (3R)-hydroxybutanoate dimer + ((R)-3-Hydroxybutanoyl)(n-2) = Poly-beta-hydroxybutyrate + H2O
Not balanced or not checked.
EC numbers: 3.1.1.75 (poly(3-hydroxybutyrate) depolymerase)

The same reaction in each source database:
- ModelSEED rxn06858 (R05118): H2O + Poly-beta-hydroxybutyrate = H+ + (R)-3-((R)-3-Hydroxybutanoyloxy)butanoate + ((R)-3-Hydroxybutanoyl)(n-2)
